Main metabolic processes of estrogen
Decoding the enigmatic estrogen paradox in pulmonary hypertension: delving into estrogen metabolites and metabolic enzymes. Qiang You, et al. Cell Mol Biol Lett. 2024;29(NA). PMC11653592, F1

Main metabolic processes of estrogen. The main metabolic process of estrogen includes two stages. The first stage mainly forms metabolites dominated by 2-OHE, 4-OHE, and 16aα-OHE through CYPs. The second phase involves further metabolic processes of hydroxylated metabolites, including three major pathways: (1) methylation: COMT can convert 2-OHE and 4-OHE into 2-ME1/2 and 4-ME1/2; (2) glucuronidation: UGT/EST can convert estrogen or its hydroxylated metabolites into glucuronate; and (3) sulfonation: GST can convert these two quinone metabolites into less toxic small molecules, such as glutathione conjugates. E1, estrone; E2, estradiol; E3, estriol; EST, estrogen sulfotransferase; UGT, UDP-glucuronosyltransferase; 16α-OHE 1, 16α-hydroxyestrone; 16α-OHE, 16α-hydroxyestradiol; 2-OHE 1/2, 2-hydroxyestrone/2-hydroxyestradiol; 4-OHE 1/2, 4-hydroxyestrone/4-hydroxyestradiol; 2-ME2 1/2, 2-methoxyestrone/2-methoxyestradiol; 4-ME 1/2, 4-methoxyestrone/4-methoxyestradiol; QR, quinone reductase; CYPs, cytochrome p450s; CE-3:4-QS, catechol estrogen-3:4-semiquinone; CE-3:4-Q, catechol estrogen-3:4-benzoquinone; GST, glutathione S-transferase; COMT, catechol O-methyltransferase; HSD17B, 17β-hydroxysteroid dehydrogenase; ROS, reactive oxygen species. The arrows in the figure indicate transformations

Automatic matches of the figure's words to Homo sapiens gene names (unchecked): CYP1B1, CYP3A4, CYP1A1, HSD17B2, COMT, HSD17B1
